Mrpl18 (MGI:MGI:1914931)
GO-CAM causal activity model. Organism: Mus musculus.

Other statements:
- Mrpl18 (located in mitochondrion) [PMID 18614015]